Acheta domesticus Drug Metabolism (SMP0128704)

Organism: Homo sapiens
Category: Metabolic

Compounds and other labels in the diagram:
Amino acids; Protein